Reaction class: C5a-C7a:C6a+*-*+O7a:C1b+O5a-C1b+O6a
KEGG reaction class RC02818 (atom-type changes at the reaction centre, the different atoms and the matched atoms)

Substrate-product pairs
  2-Oxobutanoate / Propanoyl phosphate

Reactions
  2-Oxobutanoate + Orthophosphate + Oxygen <=> Propanoyl phosphate + CO2 + Hydrogen peroxide (R00993)

Pathways
  Propanoate metabolism (rn00640)
  C5-Branched dibasic acid metabolism (rn00660)
  Metabolic pathways (rn01100)
